Peptidyl-AminoAcyl-tRNAs (cpd27844) in ModelSEED biochemistry

Synonyms: a peptidyl-aminoacyl-[tRNA]

MetaCyc Peptidyl-AminoAcyl-tRNAs

Formed in:
- AminoAcyl-tRNAs + Peptidyl-tRNAs <=> Peptidyl-AminoAcyl-tRNAs + tRNA-Holder (rxn20518, EC 2.3.2.12)
- Peptidyl-tRNAs + Charged-tRNAs <=> Peptidyl-AminoAcyl-tRNAs + tRNAs (rxn46245, EC 2.3.2.12)